Organism: Homo sapiens
Source: TCDB, family

Members (3):
- TRAM1, TRAM1L1, TRAM2

Category: 6-7 TMS TRAM-LAG (TRAM-LAG)